Pathway figure: Photoreceptor cell death and rescue in retinal detachment and degenerations
Paper: Photoreceptor cell death and rescue in retinal detachment and degenerations. Yusuke Murakami, et al. Prog Retin Eye Res. ;37:10.1016/j.preteyeres.2013.08.001. PMC3871865, F1
Text mining of the figure suggests these Homo sapiens genes: FADD, IL18, CASP8, BID, CASP9, NLRP3, CASP3

Caption: A. The structure of caspase family proteins and components of DISC and apoptosome. DED, Death effector domain; DD, Death domain; KD, Kinase domain; ID, Intermediate domain; RHIM, RIP homotypic interaction motif; p20, p20 subunit; p10, p10 subunit; CARD, Caspase activation and recruit domain; NBD, Nucleotide binding domain; LRR, Leucine rich repeats; PYD, Pyrin domain; NACHT, NAIP (neuronal apoptosis inhibitory protein), CIITA (MHC class II transcription activator), HET-E (incompatibility locus protein from Podospora anserina) and TP1 (telomerase-associated protein) domain.B. The extrinsic pathway is initiated by the biding of death ligands to their cell-surface death receptors. The death domains of these receptors recruit adaptor molecules such as FADD and caspase-8. Multimerization of caspase-8 in the DISC leads to its activation and cleavage of the downstream effector caspases such as caspase-3. On the other hand, the intrinsic pathway is triggered by the release of pro-apoptotic proteins from the mitochondria. Released cytochrome c forms the apoptosome with Apaf-1 and caspase-9. Additionally, released Smac enhances caspase activation through the neutralization of IAP proteins. Of note, there is a cross-talk between the extrinsic and intrinsic pathways. Active caspase-8 cleaves the BH3-only protein Bid, which in turn initiates the release of mitochondrial pro-apoptotic proteins.C. The inflammasome is formed in response to diverse danger signals such as ROS, ATP, amyloid-β and dsRNA. Activation of caspase-1 in the inflammasome leads to the cleavage of pro-ILβ and pro-IL18 into their mature pro-inflammatory forms and promotes their secretion.
